ANKRD31 (Homo sapiens): relations recorded in Comparative Toxicogenomics Database

ANKRD31 is affected by Lactic Acid [PMID 30851411]; S-(1,2-dichlorovinyl)-L-cysteine [PMID 35811015]; aflatoxin B1 [PMID 30157460]; benzo[a]pyrene [PMID 27901495]; benzo[e]pyrene [PMID 30157460]; bisphenol A [PMID 33376534]; cyclosporin A [PMID 27989131]; iron dichloride [PMID 35984750]; methapyrilene [PMID 30157460]; permethrin [PMID 37047231].